MNXR144010: homomethionine N-monooxygenase

Reaction: L-homomethionine + 2 a reduced flavin + 2 O2 = CO2 + 4-Methylthiobutanaldoxime + 2 an oxidized flavin + 3 H2O
Not balanced or not checked.
Compounds:
- L-homomethionine (MNXM1371805; chebi:50708), C6H13NO2S, charge 0, SMILES CSCCC[C@H](N)C(=O)O
- a reduced flavin (MNXM728238; chebi:62787), C12H11N4O2*, charge 0, SMILES [*]N1C2=CC(C)=C(C)C=C2NC2=C1NC(=O)NC2=O
- O2 (MNXM735438; chebi:15379), O2, charge 0, SMILES O=O
- CO2 (MNXM13; chebi:16526), CO2, charge 0, SMILES O=C=O
- 4-Methylthiobutanaldoxime (MNXM722851; keggC:C17241), C5H11NOS, charge 0, SMILES CSCCC/C=N/O
- an oxidized flavin (MNXM729100; chebi:60531), C12H8N4O2*, charge -1, SMILES [*]N1C2=CC(C)=C(C)C=C2N=C2C(=O)[N-]C(=O)N=C21
- H2O (WATER; mnx:WATER), H2O, charge 0, SMILES [H]O[H]
EC numbers: 1.14.14.42 (homomethionine N-monooxygenase)

The same reaction in each source database:
- MetaCyc RXN-2206: L-homomethionine + 2 dioxygen + 2 a reduced [NADPH-hemoprotein reductase] => (E)-4-(methylsulfanyl)butanal oxime + CO2 + 3 H2O + 2 an oxidized [NADPH-hemoprotein reductase]
